CsqR regulon
Escherichia coli K-12 MG1655, RegulonDB 14.5

CsqR, formerly known as YihW and hypothesized to be a transcriptional regulator , functions as a repressor for genes of catabolism of sulfoquinovose (SQ), a hydrolysis product of sulfoquinovosyl diacylglycerol (SQDG) . CsqR belongs to the DeoR family of transcription factors. It acts as a carbon source-dependent dual regulator involved in sustaining baseline growth in the absence of the lac operon . CsqR is likely involved in regulation of lactose metabolism and functions either in a complementary or opposite manner to a global regulator of carbohydrate metabolism, cAMP-CRP, and functions as a sugar-dependent dual regulator . CsqR is part of a cluster of genes involved in degradation of sulfoquinovose (SQ); see the |FRAME: PWY-7446| pathway. The activity of the CsqR transcriptional regulator is controlled by SQ and sulfoquinovosyl glycerol (SQG) during the exponential growth phase. Both SQ and SQG act as inducers for the yihUTS operon and yihV gene, and also for csqR expression . It was determined by Genomic SELEX screening that CsqR binds strongly only between yihV-csqR (squV-csqR) and yihUTS (squUTS) operons, and CsqR binds with minor strength close to the trxB, yeaC, hyfB, and accC genes .

Encoded by: csqR
Also called: CsqR; YihW
Active forms: CsqR
Inactive forms: CsqR-6-sulfo-D-quinovose
Effectors that inactivate it: 6-sulfo-D-quinovose
Regulator type: transcription factor
Targets: 5 genes (0 activated, 5 repressed, 0 both)
Site symmetry: inverted-repeat
Sequences: binding site in capitals, flanks in lower case

Regulated transcription units and genes:
- yihW (promoter csqRp, sigma70): csqR, DNA-binding transcriptional dual regulator CsqR
    repressor; strong evidence (high-throughput genomic selex-chip evidence; binding of purified proteins; gene expression analysis). PMID 30372406
- yihV-csqR (promoter yihVp1, sigma70): yihV, 6-deoxy-6-sulfofructose kinase; csqR, DNA-binding transcriptional dual regulator CsqR
    repressor, site tttatcgtcaAAAAATTGACAGCCGTCACTTTTTAaacaattggt at -38.0 from the transcription start; strong evidence (high-throughput genomic selex-chip evidence; binding of purified proteins; gene expression analysis). PMID 30372406, 34220787
- yihUTS (promoter yihUp5, sigma70): yihU, 3-sulfolactaldehyde reductase; yihT, 6-deoxy-6-sulfofructose-1-phosphate aldolase; yihS, sulfoquinovose isomerase
    repressor, site accaattgttTAAAAAGTGACGGCTGTCAATTTTTtgacgataaa at -11.0 from the transcription start; strong evidence (high-throughput genomic selex-chip evidence; binding of purified proteins; gene expression analysis). PMID 30372406, 34220787
